Reaction: putrescine (MNXM118) [side 1] = putrescine (MNXM118) [side 2]
Mass and charge balanced. Transport between compartments.
Compounds:
- putrescine (MNXM118; chebi:326268), C4H14N2, charge 2, SMILES [NH3+]CCCC[NH3+]

The same reaction in each source database:
- BiGG: Putrescine [model boundary] = Putrescine [extracellular]
- BiGG: Putrescine [periplasm] = Putrescine [extracellular]
- BiGG: Putrescine [extracellular] = Putrescine [cytosol]
- BiGG: Putrescine [cytosol] = Putrescine [mitochondrion]
- Rhea: putrescine(out) = putrescine(in)
- SABIO-RK: Putrescine [inside] <=> Putrescine [outside]
- ModelSEED: Putrescine [inside] = Putrescine [outside]
- VMH: Putrescine [extracellular] => Putrescine [cytosol]
- VMH: Putrescine [extracellular] => Putrescine [periplasm]
- VMH: Putrescine [cytosol] => Putrescine [extracellular]
- VMH: Putrescine [cytosol] => Putrescine [periplasm]
- VMH: Putrescine [mitochondrion] => Putrescine [cytosol]

Names: Putrescine exchange; Putrescine transport via diffusion (extracellular to periplasm); Putrescine excretion cytosol to extracellular; Active transport; putrescine transport via diffusion (extracellular to periplasm); PTRCtex; putrescine excretion; putrescine transport via diffusion; putrescine excretion (cytosol to extracellular); PTRCtex2; TR_met1072_c_v

Source identifiers: BiGG EX_ptrc_e, BiGG PTRCtex, BiGG PTRCtex2, BiGG r0907, Rhea 72135, SABIO-RK 14552, ModelSEED rxn09216, ModelSEED rxn13393, ModelSEED rxn33115, VMH PTCRTD, VMH PTRCtex, VMH PTRCtex2, VMH PTRCtex2pp, VMH r0907
MetaNetX MNXR103339
